17-alpha-Hydroxypregnenolone
Homo sapiens, Comparative Toxicogenomics Database, MeSH D006907

Interactions in context:
- [[abiraterone results in decreased activity of CYP17A1 protein] which results in decreased hydroxylation of Pregnenolone] which results in increased chemical synthesis of 17-alpha-Hydroxypregnenolone (PMID 29100959)
- CYP17A1 protein affects the chemical synthesis of 17-alpha-Hydroxypregnenolone (PMID 16030167)
- CYP17A1 protein affects the metabolism of 17-alpha-Hydroxypregnenolone (PMID 16030167)
- CYP17A1 protein results in decreased acetylation of 17-alpha-Hydroxypregnenolone (PMID 15562394)
- [CYP17A1 protein results in increased hydroxylation of Pregnenolone] which results in increased chemical synthesis of 17-alpha-Hydroxypregnenolone (PMID 17194026, 29100959)
- CYP17A1 protein results in increased metabolism of 17-alpha-Hydroxypregnenolone (PMID 29100959)
- [CYP17A1 protein results in increased metabolism of 17-alpha-Hydroxypregnenolone] which results in increased chemical synthesis of Dehydroepiandrosterone (PMID 29100959)
- Duloxetine Hydrochloride inhibits the reaction [[CYP17A1 protein results in increased hydroxylation of Pregnenolone] which results in increased chemical synthesis of 17-alpha-Hydroxypregnenolone] (PMID 29100959)
- Duloxetine Hydrochloride inhibits the reaction [CYP17A1 protein results in increased metabolism of 17-alpha-Hydroxypregnenolone] (PMID 29100959)
- Duloxetine Hydrochloride inhibits the reaction [[CYP17A1 protein results in increased metabolism of 17-alpha-Hydroxypregnenolone] which results in increased chemical synthesis of Dehydroepiandrosterone] (PMID 29100959)
- Venlafaxine Hydrochloride inhibits the reaction [[CYP17A1 protein results in increased hydroxylation of Pregnenolone] which results in increased chemical synthesis of 17-alpha-Hydroxypregnenolone] (PMID 29100959)
- Venlafaxine Hydrochloride inhibits the reaction [CYP17A1 protein results in increased metabolism of 17-alpha-Hydroxypregnenolone] (PMID 29100959)
- Venlafaxine Hydrochloride inhibits the reaction [[CYP17A1 protein results in increased metabolism of 17-alpha-Hydroxypregnenolone] which results in increased chemical synthesis of Dehydroepiandrosterone] (PMID 29100959)

Effects on cell and tissue processes:
- [Fluconazole affects C21-steroid hormone metabolic process] which results in decreased abundance of 17-alpha-Hydroxypregnenolone, in Adrenal Cortex, Cell Line, Tumor (PMID 23038793)
- [Fluconazole affects C21-steroid hormone metabolic process] which results in decreased abundance of 17-alpha-Hydroxypregnenolone, in Adrenal Cortex, Cell Line (PMID 23038793)
- [Ketoconazole affects C21-steroid hormone metabolic process] which results in decreased abundance of 17-alpha-Hydroxypregnenolone, in Adrenal Cortex, Cell Line, Tumor (PMID 23038793)
- [Ketoconazole affects C21-steroid hormone metabolic process] which results in decreased abundance of 17-alpha-Hydroxypregnenolone, in Adrenal Cortex, Cell Line (PMID 23038793)
- [Clotrimazole results in increased negative regulation of steroid hormone biosynthetic process] which results in decreased abundance of 17-alpha-Hydroxypregnenolone, in Adrenal Cortex, Cell Line, Tumor (PMID 31330226)
- [Tramadol results in increased negative regulation of steroid hormone biosynthetic process] which results in decreased abundance of 17-alpha-Hydroxypregnenolone, in Adrenal Cortex, Cell Line, Tumor (PMID 29100959)
- [Ketoconazole affects regulation of steroid hormone biosynthetic process] which results in decreased abundance of 17-alpha-Hydroxypregnenolone, in Adrenal Cortex, Cell Line, Tumor (PMID 31330226)
- [Atorvastatin results in decreased steroid biosynthetic process] which results in decreased abundance of 17-alpha-Hydroxypregnenolone, in Adrenal Cortex, Cell Line, Tumor (PMID 29574565)
- [Cetirizine affects steroid biosynthetic process] which results in increased chemical synthesis of 17-alpha-Hydroxypregnenolone, in Adrenal Cortex, Cell Line, Tumor (PMID 29409762)
- [Colforsin results in increased steroid biosynthetic process] which results in increased secretion of 17-alpha-Hydroxypregnenolone, in Adrenal Cortex, Cell Line, Tumor (PMID 28235592)
- [fexofenadine affects steroid biosynthetic process] which affects the chemical synthesis of 17-alpha-Hydroxypregnenolone, in Adrenal Cortex, Cell Line, Tumor (PMID 29409762)
- [Promethazine affects steroid biosynthetic process] which results in increased chemical synthesis of 17-alpha-Hydroxypregnenolone, in Adrenal Cortex, Cell Line, Tumor (PMID 29409762)
